MNXR152066: UDP-glucose:nicotinate N-glucosyltransferase

Reaction: UDP (MNXM1102128) + N-(beta-D-glucosyl)nicotinate (MNXM736697) = UDP-alpha-D-glucose (MNXM1364019) + nicotinate (MNXM274)
Mass and charge balanced.
EC numbers: 2.4.1.196 (nicotinate glucosyltransferase)

The same reaction in each source database:
- KEGG R01722 (UDP-glucose:nicotinate N-glucosyltransferase): UDP-glucose + Nicotinate <=> UDP + N-Glucosylnicotinate
- MetaCyc NICOTINATE-GLUCOSYLTRANSFERASE-RXN: UDP-alpha-D-glucose + nicotinate <=> N-glucosylnicotinate + UDP
- Rhea 19437: nicotinate + UDP-alpha-D-glucose = N-(beta-D-glucosyl)nicotinate + UDP
- ModelSEED rxn01263 (UDP-glucose:nicotinate N-glucosyltransferase; R01722; UDP-glucose:nicotinic acid-N-glucosyltransferase; UDPglucose:nicotinate N-glucosyltransferase; nicotinate glucosyltransferase; uridine diphosphoglucose-nicotinate N-glucosyltransferase): UDP-glucose + H+ + Niacin = UDP + N-Glucosylnicotinate
- ModelSEED rxn20275 (uridine diphosphoglucose-nicotinate N-glucosyltransferase; NICOTINATE-GLUCOSYLTRANSFERASE-RXN.c; UDP-glucose:nicotinate N-glucosyltransferase; UDP-glucose:nicotinic acid-N-glucosyltransferase; nicotinate glucosyltransferase): H+ + Niacin + UDP-GLUCOSE = UDP + N-Glucosylnicotinate
